MNXR175787: RXN-10650.c

Reaction: renierapurpurin + H2O = chi,chi-Caroten-18-ol
Not balanced or not checked.

The same reaction in each source database:
- ModelSEED rxn21004 (RXN-10650.c): H2O + chi,chi-carotene = 2 H+ + 18-hydroxy-chi,chi-carotene
